Hemin
Mus musculus, Comparative Toxicogenomics Database, MeSH D006427

Hemin results in increased expression of mRNA:
- Cebpa, Ddit3, Fth1, Ftl1, Hamp, Il6 (PMID 29749404)
- Cyp2a5 (PMID 22859313)
- Gsta4 (PMID 19482077)
- Hmox1 (PMID 10473555)
- Zfp36 (PMID 24095726)

Hemin results in increased expression of protein:
- Cyp2a5 (PMID 22859313)
- Hmox1 (PMID 14563492)
- Nfe2l2 (PMID 27777014)

Hemin results in decreased expression of mRNA:
- Hif1a (PMID 29749404)

Hemin results in increased activity of protein:
- Hmox1 (PMID 16109301)

Hemin results in decreased expression of protein:
- Keap1 (PMID 27777014)

Hemin results in increased splicing of mRNA:
- Xbp1 (PMID 35341795)

Interactions in context:
- Hemin promotes the reaction [Cadmium results in increased cleavage of CASP3 protein] (PMID 31521246)
- [SESN2 protein affects the susceptibility to Hemin] which results in decreased expression of CASP3 protein modified form (PMID 31054940)
- Hemin inhibits the reaction [Cisplatin results in decreased activity of CAT protein] (PMID 27815112)
- Hemin inhibits the reaction [[Lipopolysaccharides co-treated with Galactosamine] results in decreased expression of CAT protein] (PMID 35691465)
- Hemin inhibits the reaction [[Lipopolysaccharides co-treated with Galactosamine] results in increased expression of CCL2 protein] (PMID 35691465)
- HAMP mRNA promotes the reaction [Hemin results in increased expression of CEBPA mRNA] (PMID 29749404)
- NFE2L2 gene mutant form inhibits the reaction [Hemin results in increased expression of CYP2A5 mRNA] (PMID 22859313)
- [tin protoporphyrin IX co-treated with Hemin] affects the localization of CYP2A5 protein (PMID 22859313)
- [tin protoporphyrin IX co-treated with Hemin] results in increased expression of CYP2A5 mRNA (PMID 22859313)
- [zinc protoporphyrin co-treated with Hemin] results in increased expression of CYP2A5 mRNA (PMID 22859313)
- HAMP mRNA results in decreased susceptibility to Hemin (PMID 29749404)
- [HAMP mRNA results in decreased susceptibility to Hemin] which results in decreased expression of HIF1A mRNA (PMID 29749404)
- [HAMP mRNA results in decreased susceptibility to Hemin] which results in decreased expression of IL6 mRNA (PMID 29749404)
- necrostatin-1 promotes the reaction [HAMP mRNA results in decreased susceptibility to Hemin] (PMID 29749404)
- 2-(4-morpholinyl)-8-phenyl-4H-1-benzopyran-4-one inhibits the reaction [Hemin results in increased expression of HMOX1 mRNA] (PMID 16109301)
- Acetylcysteine inhibits the reaction [Hemin results in increased expression of HMOX1 protein] (PMID 23942037)
- Apigenin inhibits the reaction [Hemin results in increased activity of HMOX1 protein] (PMID 16109301)
- Apigenin inhibits the reaction [Hemin results in increased expression of HMOX1 mRNA] (PMID 16109301)
- Apigenin inhibits the reaction [Hemin results in increased expression of HMOX1 protein] (PMID 16109301)
- Dichlororibofuranosylbenzimidazole inhibits the reaction [Hemin results in increased activity of HMOX1 protein] (PMID 16109301)
- Dichlororibofuranosylbenzimidazole inhibits the reaction [Hemin results in increased expression of HMOX1 mRNA] (PMID 16109301)
- Dichlororibofuranosylbenzimidazole inhibits the reaction [Hemin results in increased expression of HMOX1 protein] (PMID 16109301)
- Hemin inhibits the reaction [lipopolysaccharide, E coli O55-B5 results in increased expression of HMOX1 protein] (PMID 15316927)
- Hemin promotes the reaction [3-hydroxyflavone results in increased expression of HMOX1 protein] (PMID 14563492)
- Hemin promotes the reaction [baicalein results in increased expression of HMOX1 protein] (PMID 14563492)
- Hemin promotes the reaction [Cadmium results in increased expression of HMOX1 protein] (PMID 31521246)
- Hemin promotes the reaction [Cisplatin results in increased expression of HMOX1 protein] (PMID 27815112)
- Hemin promotes the reaction [kaempferol results in increased expression of HMOX1 protein] (PMID 14563492)
- Hemin promotes the reaction [lipopolysaccharide, E coli O55-B5 results in increased expression of HMOX1 protein] (PMID 15316927)
- Hemin promotes the reaction [[Lipopolysaccharides co-treated with Galactosamine] results in increased expression of HMOX1 mRNA] (PMID 35691465)
- Hemin promotes the reaction [[Lipopolysaccharides co-treated with Galactosamine] results in increased expression of HMOX1 protein] (PMID 35691465)
- Hemin promotes the reaction [Quercetin results in increased expression of HMOX1 protein] (PMID 14563492)
- NFE2L2 protein affects the reaction [Hemin results in increased expression of HMOX1 mRNA] (PMID 10473555)
- Quercetin inhibits the reaction [Hemin results in increased expression of HMOX1 protein] (PMID 16109301)
- [tin protoporphyrin IX co-treated with Hemin] results in increased expression of HMOX1 mRNA (PMID 22859313)
- [zinc protoporphyrin co-treated with Hemin] results in increased expression of HMOX1 mRNA (PMID 22859313)
- HMOX2 protein results in decreased susceptibility to Hemin (PMID 16459095)
- Hemin inhibits the reaction [[Lipopolysaccharides co-treated with Galactosamine] results in increased expression of IL1B protein] (PMID 35691465)
- Hemin inhibits the reaction [[Lipopolysaccharides co-treated with Galactosamine] results in increased expression of IL6 protein] (PMID 35691465)
- Hemin promotes the reaction [Cadmium results in decreased expression of KEAP1 protein] (PMID 31521246)
- Hemin promotes the reaction [Cadmium results in increased lipidation of MAP1LC3B protein] (PMID 31521246)
- Hemin inhibits the reaction [Cisplatin results in increased expression of NOS2 protein] (PMID 27815112)
- Hemin inhibits the reaction [Lipopolysaccharides results in increased expression of NOS2 protein] (PMID 14563492)
- Hemin promotes the reaction [3-hydroxyflavone inhibits the reaction [Lipopolysaccharides results in increased expression of NOS2 protein]] (PMID 14563492)
- Hemin promotes the reaction [baicalein inhibits the reaction [Lipopolysaccharides results in increased expression of NOS2 protein]] (PMID 14563492)
- Hemin promotes the reaction [hesperetin inhibits the reaction [lipopolysaccharide, E coli O55-B5 results in increased expression of NOS2 protein]] (PMID 15316927)
- Hemin promotes the reaction [kaempferol inhibits the reaction [Lipopolysaccharides results in increased expression of NOS2 protein]] (PMID 14563492)
- Hemin promotes the reaction [naringenin inhibits the reaction [lipopolysaccharide, E coli O55-B5 results in increased expression of NOS2 protein]] (PMID 15316927)
- Hemin promotes the reaction [Quercetin inhibits the reaction [Lipopolysaccharides results in increased expression of NOS2 protein]] (PMID 14563492)
- Hemin promotes the reaction [Cadmium results in increased cleavage of PARP1 protein] (PMID 31521246)
- PTGER2 gene mutant form results in increased susceptibility to Hemin (PMID 25451967)
- SESN2 protein affects the susceptibility to Hemin (PMID 31054940)
- Hemin promotes the reaction [Cadmium results in increased ubiquitination of SQSTM1 protein] (PMID 31521246)
- Hemin inhibits the reaction [Cisplatin results in increased expression of TNF protein] (PMID 27815112)
- Hemin inhibits the reaction [[Lipopolysaccharides co-treated with Galactosamine] results in increased expression of TNF protein] (PMID 35691465)
- zinc protoporphyrin inhibits the reaction [Hemin results in increased expression of ZFP36 mRNA] (PMID 24095726)

Effects on cell and tissue processes:
- 5,10,15,20-tetrakis(4-sulfonatophenyl)porphyrinato iron(III) chloride inhibits the reaction [Hemin results in increased apoptotic process], in Cell Line, Cerebral Cortex, Microvessels (PMID 20737478)
- 6-hydroxy-2,5,7,8-tetramethylchroman-2-carboxylic acid inhibits the reaction [Hemin results in increased apoptotic process], in Cell Line, Cerebral Cortex, Microvessels (PMID 20737478)
- Acetylcysteine inhibits the reaction [Hemin results in increased apoptotic process], in Cell Line, Cerebral Cortex, Microvessels (PMID 20737478)
- Ascorbic Acid inhibits the reaction [Hemin results in increased apoptotic process], in Cell Line, Cerebral Cortex, Microvessels (PMID 20737478)
- Deferoxamine inhibits the reaction [Hemin results in increased apoptotic process], in Cell Line, Cerebral Cortex, Microvessels (PMID 20737478)
- Glutathione inhibits the reaction [Hemin results in increased apoptotic process], in Cell Line, Cerebral Cortex, Microvessels (PMID 20737478)
- Hemin inhibits the reaction [AGT protein modified form results in increased apoptotic process], in Cell Line, Transformed, Mesangial Cells (PMID 12606818)
- Hemin promotes the reaction [Morphine results in increased apoptotic process], in Mesangial Cells (PMID 14871405)
- [Hemin results in increased activity of HMOX1 protein] inhibits the reaction [Morphine results in increased apoptotic process], in Peritoneum, Macrophages (PMID 15039469)
- Hemin results in increased apoptotic process, in Cell Line, Cerebral Cortex, Microvessels (PMID 20737478)
- Hemin results in increased cellular response to DNA damage stimulus, in 3T3 Cells (PMID 32671443)
- Hemin inhibits the reaction [Cisplatin affects glutathione metabolic process], in Testis (PMID 27815112)
- Hemin inhibits the reaction [[Cisplatin affects glutathione metabolic process] which results in decreased abundance of Glutathione], in Testis (PMID 27815112)
- Hemin inhibits the reaction [[Lipopolysaccharides co-treated with Galactosamine] results in increased glutathione metabolic process], in Liver (PMID 35691465)
- Hemin inhibits the reaction [[[Lipopolysaccharides co-treated with Galactosamine] results in increased glutathione metabolic process] which results in decreased abundance of Glutathione], in Liver (PMID 35691465)
- 2,2'-dihydroxychalcone promotes the reaction [Hemin results in increased heme catabolic process], in Microglia, Cell Line (PMID 23942037)
- 2,2'-dihydroxychalcone promotes the reaction [[Hemin results in increased heme catabolic process] which results in increased abundance of Bilirubin], in Microglia, Cell Line (PMID 23942037)
- 2-tert-butylhydroquinone promotes the reaction [Hemin results in increased heme catabolic process], in Microglia, Cell Line (PMID 23942037)
- 2-tert-butylhydroquinone promotes the reaction [[Hemin results in increased heme catabolic process] which results in increased abundance of Bilirubin], in Microglia, Cell Line (PMID 23942037)
- carnosol promotes the reaction [Hemin results in increased heme catabolic process], in Microglia, Cell Line (PMID 23942037)
- carnosol promotes the reaction [[Hemin results in increased heme catabolic process] which results in increased abundance of Bilirubin], in Microglia, Cell Line (PMID 23942037)
- cobaltiprotoporphyrin promotes the reaction [Hemin results in increased heme catabolic process], in Microglia, Cell Line (PMID 23942037)
- cobaltiprotoporphyrin promotes the reaction [[Hemin results in increased heme catabolic process] which results in increased abundance of Bilirubin], in Microglia, Cell Line (PMID 23942037)
- [Curcumin co-treated with piperine] promotes the reaction [Hemin results in increased heme catabolic process], in Microglia, Cell Line (PMID 23942037)
- [Curcumin co-treated with piperine] promotes the reaction [[Hemin results in increased heme catabolic process] which results in increased abundance of Bilirubin], in Microglia, Cell Line (PMID 23942037)
- Hemin results in increased heme catabolic process, in Microglia, Cell Line (PMID 23942037)
- [Hemin results in increased heme catabolic process] which results in increased abundance of Bilirubin, in Microglia, Cell Line (PMID 23942037)
- salvin promotes the reaction [Hemin results in increased heme catabolic process], in Microglia, Cell Line (PMID 23942037)
- salvin promotes the reaction [[Hemin results in increased heme catabolic process] which results in increased abundance of Bilirubin], in Microglia, Cell Line (PMID 23942037)
- Hemin promotes the reaction [[Lipopolysaccharides co-treated with Galactosamine] results in increased hemoglobin metabolic process], in Liver (PMID 35691465)
- Hemin promotes the reaction [[[Lipopolysaccharides co-treated with Galactosamine] results in increased hemoglobin metabolic process] which results in increased abundance of Bilirubin], in Liver (PMID 35691465)
- Hemin promotes the reaction [[[Lipopolysaccharides co-treated with Galactosamine] results in increased hemoglobin metabolic process] which results in increased abundance of Carbon Monoxide], in Liver (PMID 35691465)
- Hemin inhibits the reaction [Cisplatin results in increased lipid oxidation], in Testis (PMID 27815112)
- Hemin inhibits the reaction [[Cisplatin results in increased lipid oxidation] which results in increased abundance of Malondialdehyde], in Testis (PMID 27815112)
- Hemin inhibits the reaction [[Lipopolysaccharides co-treated with Galactosamine] results in increased lipid oxidation], in Liver (PMID 35691465)
- Hemin inhibits the reaction [[[Lipopolysaccharides co-treated with Galactosamine] results in increased lipid oxidation] which results in increased abundance of Malondialdehyde], in Liver (PMID 35691465)
- [SESN2 protein affects the susceptibility to Hemin] which results in increased negative regulation of apoptotic process, in Intestine, Large, Cell Line, Tumor, Allogeneic Cells (PMID 31054940)
- Hemin inhibits the reaction [[Lipopolysaccharides co-treated with Galactosamine] results in increased negative regulation of superoxide dismutase activity], in Liver (PMID 35691465)
- Hemin inhibits the reaction [lipopolysaccharide, E coli O55-B5 results in increased nitric oxide biosynthetic process], in Macrophages, Cell Line, Tumor (PMID 15316927)
- Hemin inhibits the reaction [lipopolysaccharide, E coli O55-B5 results in increased nitric oxide biosynthetic process], in Macrophages, Cell Line, Transformed (PMID 15316927)
- Hemin inhibits the reaction [lipopolysaccharide, E coli O55-B5 results in increased nitric oxide biosynthetic process], in Peritoneum, Macrophages, Cells, Cultured (PMID 15316927)
- Hemin promotes the reaction [hesperetin inhibits the reaction [lipopolysaccharide, E coli O55-B5 results in increased nitric oxide biosynthetic process]], in Macrophages, Cell Line, Transformed (PMID 15316927)
- Hemin promotes the reaction [naringenin inhibits the reaction [lipopolysaccharide, E coli O55-B5 results in increased nitric oxide biosynthetic process]], in Macrophages, Cell Line, Transformed (PMID 15316927)
- tin protoporphyrin IX inhibits the reaction [Hemin inhibits the reaction [lipopolysaccharide, E coli O55-B5 results in increased nitric oxide biosynthetic process]], in Macrophages, Cell Line, Transformed (PMID 15316927)
- 8-((4-chlorophenyl)thio)cyclic-3',5'-AMP inhibits the reaction [Hemin results in increased positive regulation of cell death], in Cerebral Cortex, Neurons, Cells, Cultured (PMID 25451967)
- butaprost inhibits the reaction [Hemin results in increased positive regulation of cell death], in Cerebral Cortex, Neurons, Cells, Cultured (PMID 25451967)
- Colforsin inhibits the reaction [Hemin results in increased positive regulation of cell death], in Cerebral Cortex, Neurons, Cells, Cultured (PMID 25451967)
- Hemin results in increased positive regulation of cell death, in Cerebral Cortex, Neurons, Cells, Cultured (PMID 25451967)
- PTGER2 inhibits the reaction [Hemin results in increased positive regulation of cell death], in Cerebral Cortex, Neurons, Cells, Cultured (PMID 25451967)
- [Tetrachlorodibenzodioxin results in increased positive regulation of heme biosynthetic process] which results in increased abundance of Hemin, in Liver (PMID 28213091)
- [HAMP mRNA results in decreased susceptibility to Hemin] which results in decreased positive regulation of necroptotic process, in Kidney Cortex, Kidney Tubules, Collecting, Cell Line (PMID 29749404)
- [necrostatin-1 promotes the reaction [HAMP mRNA results in decreased susceptibility to Hemin]] which results in increased positive regulation of necroptotic process, in Kidney Cortex, Kidney Tubules, Collecting, Cell Line (PMID 29749404)
- Hemin inhibits the reaction [Cisplatin results in increased positive regulation of necrotic cell death], in Testis, Germ Cells (PMID 27815112)
- Hemin inhibits the reaction [Cisplatin results in increased positive regulation of nitric oxide biosynthetic process], in Testis (PMID 27815112)
- HAMP mRNA inhibits the reaction [Hemin results in increased positive regulation of reactive oxygen species biosynthetic process], in Kidney Cortex, Kidney Tubules, Collecting, Cell Line (PMID 29749404)
- Hemin inhibits the reaction [Cisplatin results in decreased positive regulation of testosterone secretion], in Testis, Serum (PMID 27815112)
